CaM kinase-like vesicle-associated protein (gene CAMKV, UniProt Q8NCB2, HMDBP07537, locus 3p21.31)

Organism: Homo sapiens
Location: Cell membrane; Peripheral membrane protein; Peripheral membrane protein; Cytoplasmic vesicle membrane
General function: Involved in protein kinase activity
Specific function: Does not appear to have detectable kinase activity
Domains: Pkinase (PF00069)

Associated metabolites
Calcium

Gene Ontology
Function: protein kinase activity; protein serine/threonine kinase activity; nucleoside binding; binding; catalytic activity; transferase activity; transferase activity, transferring phosphorus-containing groups; kinase activity; purine nucleoside binding; adenyl nucleotide binding; adenyl ribonucleotide binding; atp binding
Process: cellular metabolic process; phosphorus metabolic process; phosphate metabolic process; protein amino acid phosphorylation; metabolic process; phosphorylation

References
PMID 14702039, PMID 15489334, PMID 11230166, PMID 17974005, PMID 16641997, PMID 17344846